Compound: 2-Hydroxy-5-methyl-cis,cis-muconate
KEGG compound C07478

## Properties
  Formula: C7H8O5
  Exact mass: 172.0372
  Mol weight: 172.14

## Reactions
  2-Hydroxy-5-methyl-cis,cis-muconic semialdehyde + NAD+ + H2O <=> 2-Hydroxy-5-methyl-cis,cis-muconate + NADH + H+ (R05353, EC 1.2.1.85)
  2-Hydroxy-5-methyl-cis,cis-muconate <=> 2-Oxo-5-methyl-cis-muconate (R05389, EC 5.3.2.6)

## Pathways
  Xylene degradation (map00622)
  Metabolic pathways (map01100)
  Microbial metabolism in diverse environments (map01120)
  Degradation of aromatic compounds (map01220)

## Modules
  Catechol meta-cleavage, catechol => acetyl-CoA / 4-methylcatechol => propanoyl-CoA (M00569)

## Cross-references
  PubChem: 9681
  NIKKAJI: J2.765.057K
